Curated chemical-gene interactions, Comparative Toxicogenomics Database (part 26 of 31)
Organism: Homo sapiens

- [INS protein co-treated with Dexamethasone co-treated with 1-Methyl-3-isobutylxanthine co-treated with the compound co-treated with bisphenol S] results in decreased expression of KIAA0319L mRNA (PMID 28628672)
- [INS protein co-treated with Dexamethasone co-treated with 1-Methyl-3-isobutylxanthine co-treated with the compound co-treated with bisphenol S] results in decreased expression of KIF2C mRNA (PMID 28628672)
- [INS protein co-treated with Dexamethasone co-treated with 1-Methyl-3-isobutylxanthine co-treated with the compound co-treated with bisphenol S] results in decreased expression of KLHDC4 mRNA (PMID 28628672)
- [INS protein co-treated with Dexamethasone co-treated with 1-Methyl-3-isobutylxanthine co-treated with the compound co-treated with bisphenol S] results in decreased expression of KLHL18 mRNA (PMID 28628672)
- [INS protein co-treated with Dexamethasone co-treated with 1-Methyl-3-isobutylxanthine co-treated with the compound co-treated with bisphenol S] results in decreased expression of KLHL22 mRNA (PMID 28628672)
- [INS protein co-treated with Dexamethasone co-treated with 1-Methyl-3-isobutylxanthine co-treated with the compound co-treated with bisphenol S] results in decreased expression of KRABD5 mRNA (PMID 28628672)
- [INS protein co-treated with Dexamethasone co-treated with 1-Methyl-3-isobutylxanthine co-treated with the compound co-treated with bisphenol S] results in decreased expression of KRT34 mRNA (PMID 28628672)
- [INS protein co-treated with Dexamethasone co-treated with 1-Methyl-3-isobutylxanthine co-treated with the compound co-treated with bisphenol S] results in decreased expression of LARP6 mRNA (PMID 28628672)
- [INS protein co-treated with Dexamethasone co-treated with 1-Methyl-3-isobutylxanthine co-treated with the compound co-treated with bisphenol S] results in decreased expression of LDAF1 mRNA (PMID 28628672)
- [INS protein co-treated with Dexamethasone co-treated with 1-Methyl-3-isobutylxanthine co-treated with the compound co-treated with bisphenol S] results in decreased expression of LDB1 mRNA (PMID 28628672)
- [INS protein co-treated with Dexamethasone co-treated with 1-Methyl-3-isobutylxanthine co-treated with the compound co-treated with bisphenol S] results in decreased expression of LINC00265 mRNA (PMID 28628672)
- [INS protein co-treated with Dexamethasone co-treated with 1-Methyl-3-isobutylxanthine co-treated with the compound co-treated with bisphenol S] results in decreased expression of LINC00312 mRNA (PMID 28628672)
- [INS protein co-treated with Dexamethasone co-treated with 1-Methyl-3-isobutylxanthine co-treated with the compound co-treated with bisphenol S] results in decreased expression of LINC00597 mRNA (PMID 28628672)
- [INS protein co-treated with Dexamethasone co-treated with 1-Methyl-3-isobutylxanthine co-treated with the compound co-treated with bisphenol S] results in decreased expression of LINC01000 mRNA (PMID 28628672)
- [INS protein co-treated with Dexamethasone co-treated with 1-Methyl-3-isobutylxanthine co-treated with the compound co-treated with bisphenol S] results in decreased expression of LINC01554 mRNA (PMID 28628672)
- [INS protein co-treated with Dexamethasone co-treated with 1-Methyl-3-isobutylxanthine co-treated with the compound co-treated with bisphenol S] results in decreased expression of LMNA mRNA (PMID 28628672)
- [INS protein co-treated with Dexamethasone co-treated with 1-Methyl-3-isobutylxanthine co-treated with the compound co-treated with bisphenol S] results in decreased expression of LONRF2 mRNA (PMID 28628672)
- [INS protein co-treated with Dexamethasone co-treated with 1-Methyl-3-isobutylxanthine co-treated with the compound co-treated with bisphenol S] results in decreased expression of LRP1 mRNA (PMID 28628672)
- [INS protein co-treated with Dexamethasone co-treated with 1-Methyl-3-isobutylxanthine co-treated with the compound co-treated with bisphenol S] results in decreased expression of LRRC37A2 mRNA (PMID 28628672)
- [INS protein co-treated with Dexamethasone co-treated with 1-Methyl-3-isobutylxanthine co-treated with the compound co-treated with bisphenol S] results in decreased expression of LRWD1 mRNA (PMID 28628672)
- [INS protein co-treated with Dexamethasone co-treated with 1-Methyl-3-isobutylxanthine co-treated with the compound co-treated with bisphenol S] results in decreased expression of LTBP1 mRNA (PMID 28628672)
- [INS protein co-treated with Dexamethasone co-treated with 1-Methyl-3-isobutylxanthine co-treated with the compound co-treated with bisphenol S] results in decreased expression of LUC7L mRNA (PMID 28628672)
- [INS protein co-treated with Dexamethasone co-treated with 1-Methyl-3-isobutylxanthine co-treated with the compound co-treated with bisphenol S] results in decreased expression of LY6K mRNA (PMID 28628672)
- [INS protein co-treated with Dexamethasone co-treated with 1-Methyl-3-isobutylxanthine co-treated with the compound co-treated with bisphenol S] results in decreased expression of LYG1 mRNA (PMID 28628672)
- [INS protein co-treated with Dexamethasone co-treated with 1-Methyl-3-isobutylxanthine co-treated with the compound co-treated with bisphenol S] results in decreased expression of MAB21L1 mRNA (PMID 28628672)
- [INS protein co-treated with Dexamethasone co-treated with 1-Methyl-3-isobutylxanthine co-treated with the compound co-treated with bisphenol S] results in decreased expression of MACF1 mRNA (PMID 28628672)
- [INS protein co-treated with Dexamethasone co-treated with 1-Methyl-3-isobutylxanthine co-treated with the compound co-treated with bisphenol S] results in decreased expression of MACROH2A1 mRNA (PMID 28628672)
- [INS protein co-treated with Dexamethasone co-treated with 1-Methyl-3-isobutylxanthine co-treated with the compound co-treated with bisphenol S] results in decreased expression of MALAT1 mRNA (PMID 28628672)
- [INS protein co-treated with Dexamethasone co-treated with 1-Methyl-3-isobutylxanthine co-treated with the compound co-treated with bisphenol S] results in decreased expression of MAP1A mRNA (PMID 28628672)
- [INS protein co-treated with Dexamethasone co-treated with 1-Methyl-3-isobutylxanthine co-treated with the compound co-treated with bisphenol S] results in decreased expression of MAP3K10 mRNA (PMID 28628672)
- [INS protein co-treated with Dexamethasone co-treated with 1-Methyl-3-isobutylxanthine co-treated with the compound co-treated with bisphenol S] results in decreased expression of MAPKBP1 mRNA (PMID 28628672)
- [INS protein co-treated with Dexamethasone co-treated with 1-Methyl-3-isobutylxanthine co-treated with the compound co-treated with bisphenol S] results in decreased expression of MAST4 mRNA (PMID 28628672)
- [INS protein co-treated with Dexamethasone co-treated with 1-Methyl-3-isobutylxanthine co-treated with the compound co-treated with bisphenol S] results in decreased expression of MASTL mRNA (PMID 28628672)
- [INS protein co-treated with Dexamethasone co-treated with 1-Methyl-3-isobutylxanthine co-treated with the compound co-treated with bisphenol S] results in decreased expression of MCFD2 mRNA (PMID 28628672)
- [INS protein co-treated with Dexamethasone co-treated with 1-Methyl-3-isobutylxanthine co-treated with the compound co-treated with bisphenol S] results in decreased expression of MCOLN1 mRNA (PMID 28628672)
- [INS protein co-treated with Dexamethasone co-treated with 1-Methyl-3-isobutylxanthine co-treated with the compound co-treated with bisphenol S] results in decreased expression of MDN1 mRNA (PMID 28628672)
- [INS protein co-treated with Dexamethasone co-treated with 1-Methyl-3-isobutylxanthine co-treated with the compound co-treated with bisphenol S] results in decreased expression of METTL21A mRNA (PMID 28628672)
- [INS protein co-treated with Dexamethasone co-treated with 1-Methyl-3-isobutylxanthine co-treated with the compound co-treated with bisphenol S] results in decreased expression of MICALL2 mRNA (PMID 28628672)
- [INS protein co-treated with Dexamethasone co-treated with 1-Methyl-3-isobutylxanthine co-treated with the compound co-treated with bisphenol S] results in decreased expression of MOGAT1 mRNA (PMID 28628672)
- [INS protein co-treated with Dexamethasone co-treated with 1-Methyl-3-isobutylxanthine co-treated with the compound co-treated with bisphenol S] results in decreased expression of MOGS mRNA (PMID 28628672)
- [INS protein co-treated with Dexamethasone co-treated with 1-Methyl-3-isobutylxanthine co-treated with the compound co-treated with bisphenol S] results in decreased expression of MOSMO mRNA (PMID 28628672)
- [INS protein co-treated with Dexamethasone co-treated with 1-Methyl-3-isobutylxanthine co-treated with the compound co-treated with bisphenol S] results in decreased expression of MRFAP1 mRNA (PMID 28628672)
- [INS protein co-treated with Dexamethasone co-treated with 1-Methyl-3-isobutylxanthine co-treated with the compound co-treated with bisphenol S] results in decreased expression of MRPL42P5 mRNA (PMID 28628672)
- [INS protein co-treated with Dexamethasone co-treated with 1-Methyl-3-isobutylxanthine co-treated with the compound co-treated with bisphenol S] results in decreased expression of MRPS6 mRNA (PMID 28628672)
- [INS protein co-treated with Dexamethasone co-treated with 1-Methyl-3-isobutylxanthine co-treated with the compound co-treated with bisphenol S] results in decreased expression of MSH3 mRNA (PMID 28628672)
- [INS protein co-treated with Dexamethasone co-treated with 1-Methyl-3-isobutylxanthine co-treated with the compound co-treated with bisphenol S] results in decreased expression of MSTO1 mRNA (PMID 28628672)
- [INS protein co-treated with Dexamethasone co-treated with 1-Methyl-3-isobutylxanthine co-treated with the compound co-treated with bisphenol S] results in decreased expression of MT2A mRNA (PMID 28628672)
- [INS protein co-treated with Dexamethasone co-treated with 1-Methyl-3-isobutylxanthine co-treated with the compound co-treated with bisphenol S] results in decreased expression of MTG2 mRNA (PMID 28628672)
- [INS protein co-treated with Dexamethasone co-treated with 1-Methyl-3-isobutylxanthine co-treated with the compound co-treated with bisphenol S] results in decreased expression of MTMR9LP mRNA (PMID 28628672)
- [INS protein co-treated with Dexamethasone co-treated with 1-Methyl-3-isobutylxanthine co-treated with the compound co-treated with bisphenol S] results in decreased expression of MXD4 mRNA (PMID 28628672)
- [INS protein co-treated with Dexamethasone co-treated with 1-Methyl-3-isobutylxanthine co-treated with the compound co-treated with bisphenol S] results in decreased expression of MYCBP2 mRNA (PMID 28628672)
- [INS protein co-treated with Dexamethasone co-treated with 1-Methyl-3-isobutylxanthine co-treated with the compound co-treated with bisphenol S] results in decreased expression of MYO19 mRNA (PMID 28628672)
- [INS protein co-treated with Dexamethasone co-treated with 1-Methyl-3-isobutylxanthine co-treated with the compound co-treated with bisphenol S] results in decreased expression of MYO1C mRNA (PMID 28628672)
- [INS protein co-treated with Dexamethasone co-treated with 1-Methyl-3-isobutylxanthine co-treated with the compound co-treated with bisphenol S] results in decreased expression of MYO5A mRNA (PMID 28628672)
- [INS protein co-treated with Dexamethasone co-treated with 1-Methyl-3-isobutylxanthine co-treated with the compound co-treated with bisphenol S] results in decreased expression of MYO9A mRNA (PMID 28628672)
- [INS protein co-treated with Dexamethasone co-treated with 1-Methyl-3-isobutylxanthine co-treated with the compound co-treated with bisphenol S] results in decreased expression of MYOF mRNA (PMID 28628672)
- [INS protein co-treated with Dexamethasone co-treated with 1-Methyl-3-isobutylxanthine co-treated with the compound co-treated with bisphenol S] results in decreased expression of MYPN mRNA (PMID 28628672)
- [INS protein co-treated with Dexamethasone co-treated with 1-Methyl-3-isobutylxanthine co-treated with the compound co-treated with bisphenol S] results in decreased expression of NABP1 mRNA (PMID 28628672)
- [INS protein co-treated with Dexamethasone co-treated with 1-Methyl-3-isobutylxanthine co-treated with the compound co-treated with bisphenol S] results in decreased expression of NAV1 mRNA (PMID 28628672)
- [INS protein co-treated with Dexamethasone co-treated with 1-Methyl-3-isobutylxanthine co-treated with the compound co-treated with bisphenol S] results in decreased expression of NBPF10 mRNA (PMID 28628672)
- [INS protein co-treated with Dexamethasone co-treated with 1-Methyl-3-isobutylxanthine co-treated with the compound co-treated with bisphenol S] results in decreased expression of NBPF14 mRNA (PMID 28628672)
- [INS protein co-treated with Dexamethasone co-treated with 1-Methyl-3-isobutylxanthine co-treated with the compound co-treated with bisphenol S] results in decreased expression of NBPF3 mRNA (PMID 28628672)
- [INS protein co-treated with Dexamethasone co-treated with 1-Methyl-3-isobutylxanthine co-treated with the compound co-treated with bisphenol S] results in decreased expression of NCEH1 mRNA (PMID 28628672)
- [INS protein co-treated with Dexamethasone co-treated with 1-Methyl-3-isobutylxanthine co-treated with the compound co-treated with bisphenol S] results in decreased expression of NCOR1 mRNA (PMID 28628672)
- [INS protein co-treated with Dexamethasone co-treated with 1-Methyl-3-isobutylxanthine co-treated with the compound co-treated with bisphenol S] results in decreased expression of NCOR2 mRNA (PMID 28628672)
- [INS protein co-treated with Dexamethasone co-treated with 1-Methyl-3-isobutylxanthine co-treated with the compound co-treated with bisphenol S] results in decreased expression of NDC80 mRNA (PMID 28628672)
- [INS protein co-treated with Dexamethasone co-treated with 1-Methyl-3-isobutylxanthine co-treated with the compound co-treated with bisphenol S] results in decreased expression of NDUFB9 mRNA (PMID 28628672)
- [INS protein co-treated with Dexamethasone co-treated with 1-Methyl-3-isobutylxanthine co-treated with the compound co-treated with bisphenol S] results in decreased expression of NDUFS1 mRNA (PMID 28628672)
- [INS protein co-treated with Dexamethasone co-treated with 1-Methyl-3-isobutylxanthine co-treated with the compound co-treated with bisphenol S] results in decreased expression of NET1 mRNA (PMID 28628672)
- [INS protein co-treated with Dexamethasone co-treated with 1-Methyl-3-isobutylxanthine co-treated with the compound co-treated with bisphenol S] results in decreased expression of NFAT5 mRNA (PMID 28628672)
- [INS protein co-treated with Dexamethasone co-treated with 1-Methyl-3-isobutylxanthine co-treated with the compound co-treated with bisphenol S] results in decreased expression of NFS1 mRNA (PMID 28628672)
- [INS protein co-treated with Dexamethasone co-treated with 1-Methyl-3-isobutylxanthine co-treated with the compound co-treated with bisphenol S] results in decreased expression of NINL mRNA (PMID 28628672)
- [INS protein co-treated with Dexamethasone co-treated with 1-Methyl-3-isobutylxanthine co-treated with the compound co-treated with bisphenol S] results in decreased expression of NKTR mRNA (PMID 28628672)
- [INS protein co-treated with Dexamethasone co-treated with 1-Methyl-3-isobutylxanthine co-treated with the compound co-treated with bisphenol S] results in decreased expression of NOP56P2 mRNA (PMID 28628672)
- [INS protein co-treated with Dexamethasone co-treated with 1-Methyl-3-isobutylxanthine co-treated with the compound co-treated with bisphenol S] results in decreased expression of NOTCH2 mRNA (PMID 28628672)
- [INS protein co-treated with Dexamethasone co-treated with 1-Methyl-3-isobutylxanthine co-treated with the compound co-treated with bisphenol S] results in decreased expression of NOTCH2NLA mRNA (PMID 28628672)
- [INS protein co-treated with Dexamethasone co-treated with 1-Methyl-3-isobutylxanthine co-treated with the compound co-treated with bisphenol S] results in decreased expression of NPFF mRNA (PMID 28628672)
- [INS protein co-treated with Dexamethasone co-treated with 1-Methyl-3-isobutylxanthine co-treated with the compound co-treated with bisphenol S] results in decreased expression of NPHS2 mRNA (PMID 28628672)
- [INS protein co-treated with Dexamethasone co-treated with 1-Methyl-3-isobutylxanthine co-treated with the compound co-treated with bisphenol S] results in decreased expression of NPIPA1 mRNA (PMID 28628672)
- [INS protein co-treated with Dexamethasone co-treated with 1-Methyl-3-isobutylxanthine co-treated with the compound co-treated with bisphenol S] results in decreased expression of NPIPB15 mRNA (PMID 28628672)
- [INS protein co-treated with Dexamethasone co-treated with 1-Methyl-3-isobutylxanthine co-treated with the compound co-treated with bisphenol S] results in decreased expression of NPIPB1P mRNA (PMID 28628672)
- [INS protein co-treated with Dexamethasone co-treated with 1-Methyl-3-isobutylxanthine co-treated with the compound co-treated with bisphenol S] results in decreased expression of NPIPB3 mRNA (PMID 28628672)
- [INS protein co-treated with Dexamethasone co-treated with 1-Methyl-3-isobutylxanthine co-treated with the compound co-treated with bisphenol S] results in decreased expression of NPIPB5 mRNA (PMID 28628672)
- [INS protein co-treated with Dexamethasone co-treated with 1-Methyl-3-isobutylxanthine co-treated with the compound co-treated with bisphenol S] results in decreased expression of NPIPB7 mRNA (PMID 28628672)
- [INS protein co-treated with Dexamethasone co-treated with 1-Methyl-3-isobutylxanthine co-treated with the compound co-treated with bisphenol S] results in decreased expression of NSUN5 mRNA (PMID 28628672)
- [INS protein co-treated with Dexamethasone co-treated with 1-Methyl-3-isobutylxanthine co-treated with the compound co-treated with bisphenol S] results in decreased expression of NSUN5P1 mRNA (PMID 28628672)
- [INS protein co-treated with Dexamethasone co-treated with 1-Methyl-3-isobutylxanthine co-treated with the compound co-treated with bisphenol S] results in decreased expression of NXF1 mRNA (PMID 28628672)
- [INS protein co-treated with Dexamethasone co-treated with 1-Methyl-3-isobutylxanthine co-treated with the compound co-treated with bisphenol S] results in decreased expression of OBSL1 mRNA (PMID 28628672)
- [INS protein co-treated with Dexamethasone co-treated with 1-Methyl-3-isobutylxanthine co-treated with the compound co-treated with bisphenol S] results in decreased expression of OGA mRNA (PMID 28628672)
- [INS protein co-treated with Dexamethasone co-treated with 1-Methyl-3-isobutylxanthine co-treated with the compound co-treated with bisphenol S] results in decreased expression of OGG1 mRNA (PMID 28628672)
- [INS protein co-treated with Dexamethasone co-treated with 1-Methyl-3-isobutylxanthine co-treated with the compound co-treated with bisphenol S] results in decreased expression of OR10J5 mRNA (PMID 28628672)
- [INS protein co-treated with Dexamethasone co-treated with 1-Methyl-3-isobutylxanthine co-treated with the compound co-treated with bisphenol S] results in decreased expression of OR7E91P mRNA (PMID 28628672)
- [INS protein co-treated with Dexamethasone co-treated with 1-Methyl-3-isobutylxanthine co-treated with the compound co-treated with bisphenol S] results in decreased expression of ORC2 mRNA (PMID 28628672)
- [INS protein co-treated with Dexamethasone co-treated with 1-Methyl-3-isobutylxanthine co-treated with the compound co-treated with bisphenol S] results in decreased expression of ORC6 mRNA (PMID 28628672)
- [INS protein co-treated with Dexamethasone co-treated with 1-Methyl-3-isobutylxanthine co-treated with the compound co-treated with bisphenol S] results in decreased expression of ORM1 mRNA (PMID 28628672)
- [INS protein co-treated with Dexamethasone co-treated with 1-Methyl-3-isobutylxanthine co-treated with the compound co-treated with bisphenol S] results in decreased expression of OSR2 mRNA (PMID 28628672)
- [INS protein co-treated with Dexamethasone co-treated with 1-Methyl-3-isobutylxanthine co-treated with the compound co-treated with bisphenol S] results in decreased expression of PABPC1 mRNA (PMID 28628672)
- [INS protein co-treated with Dexamethasone co-treated with 1-Methyl-3-isobutylxanthine co-treated with the compound co-treated with bisphenol S] results in decreased expression of PARPBP mRNA (PMID 28628672)
- [INS protein co-treated with Dexamethasone co-treated with 1-Methyl-3-isobutylxanthine co-treated with the compound co-treated with bisphenol S] results in decreased expression of PCDHGA12 mRNA (PMID 28628672)
- [INS protein co-treated with Dexamethasone co-treated with 1-Methyl-3-isobutylxanthine co-treated with the compound co-treated with bisphenol S] results in decreased expression of PCDHGA2 mRNA (PMID 28628672)
- [INS protein co-treated with Dexamethasone co-treated with 1-Methyl-3-isobutylxanthine co-treated with the compound co-treated with bisphenol S] results in decreased expression of PCDHGA3 mRNA (PMID 28628672)
- [INS protein co-treated with Dexamethasone co-treated with 1-Methyl-3-isobutylxanthine co-treated with the compound co-treated with bisphenol S] results in decreased expression of PDCD6IP mRNA (PMID 28628672)
- [INS protein co-treated with Dexamethasone co-treated with 1-Methyl-3-isobutylxanthine co-treated with the compound co-treated with bisphenol S] results in decreased expression of PDCD7 mRNA (PMID 28628672)
- [INS protein co-treated with Dexamethasone co-treated with 1-Methyl-3-isobutylxanthine co-treated with the compound co-treated with bisphenol S] results in decreased expression of PDXDC2P mRNA (PMID 28628672)
- [INS protein co-treated with Dexamethasone co-treated with 1-Methyl-3-isobutylxanthine co-treated with the compound co-treated with bisphenol S] results in decreased expression of PDZD8 mRNA (PMID 28628672)
- [INS protein co-treated with Dexamethasone co-treated with 1-Methyl-3-isobutylxanthine co-treated with the compound co-treated with bisphenol S] results in decreased expression of PGBD3 mRNA (PMID 28628672)
- [INS protein co-treated with Dexamethasone co-treated with 1-Methyl-3-isobutylxanthine co-treated with the compound co-treated with bisphenol S] results in decreased expression of PGGHG mRNA (PMID 28628672)
- [INS protein co-treated with Dexamethasone co-treated with 1-Methyl-3-isobutylxanthine co-treated with the compound co-treated with bisphenol S] results in decreased expression of PHF19 mRNA (PMID 28628672)
- [INS protein co-treated with Dexamethasone co-treated with 1-Methyl-3-isobutylxanthine co-treated with the compound co-treated with bisphenol S] results in decreased expression of PHF20L1 mRNA (PMID 28628672)
- [INS protein co-treated with Dexamethasone co-treated with 1-Methyl-3-isobutylxanthine co-treated with the compound co-treated with bisphenol S] results in decreased expression of PHLDB1 mRNA (PMID 28628672)
- [INS protein co-treated with Dexamethasone co-treated with 1-Methyl-3-isobutylxanthine co-treated with the compound co-treated with bisphenol S] results in decreased expression of PIAS1 mRNA (PMID 28628672)
- [INS protein co-treated with Dexamethasone co-treated with 1-Methyl-3-isobutylxanthine co-treated with the compound co-treated with bisphenol S] results in decreased expression of PICALM mRNA (PMID 28628672)
- [INS protein co-treated with Dexamethasone co-treated with 1-Methyl-3-isobutylxanthine co-treated with the compound co-treated with bisphenol S] results in decreased expression of PILRA mRNA (PMID 28628672)
- [INS protein co-treated with Dexamethasone co-treated with 1-Methyl-3-isobutylxanthine co-treated with the compound co-treated with bisphenol S] results in decreased expression of PKD1 mRNA (PMID 28628672)
- [INS protein co-treated with Dexamethasone co-treated with 1-Methyl-3-isobutylxanthine co-treated with the compound co-treated with bisphenol S] results in decreased expression of PLAT mRNA (PMID 28628672)
- [INS protein co-treated with Dexamethasone co-treated with 1-Methyl-3-isobutylxanthine co-treated with the compound co-treated with bisphenol S] results in decreased expression of PLCB1 mRNA (PMID 28628672)
- [INS protein co-treated with Dexamethasone co-treated with 1-Methyl-3-isobutylxanthine co-treated with the compound co-treated with bisphenol S] results in decreased expression of PLEC mRNA (PMID 28628672)
- [INS protein co-treated with Dexamethasone co-treated with 1-Methyl-3-isobutylxanthine co-treated with the compound co-treated with bisphenol S] results in decreased expression of PLEKHA1 mRNA (PMID 28628672)
- [INS protein co-treated with Dexamethasone co-treated with 1-Methyl-3-isobutylxanthine co-treated with the compound co-treated with bisphenol S] results in decreased expression of PLIN3 mRNA (PMID 28628672)
- [INS protein co-treated with Dexamethasone co-treated with 1-Methyl-3-isobutylxanthine co-treated with the compound co-treated with bisphenol S] results in decreased expression of PLIN5 mRNA (PMID 28628672)
- [INS protein co-treated with Dexamethasone co-treated with 1-Methyl-3-isobutylxanthine co-treated with the compound co-treated with bisphenol S] results in decreased expression of PLXNA4 mRNA (PMID 28628672)
- [INS protein co-treated with Dexamethasone co-treated with 1-Methyl-3-isobutylxanthine co-treated with the compound co-treated with bisphenol S] results in decreased expression of PLXNB1 mRNA (PMID 28628672)
- [INS protein co-treated with Dexamethasone co-treated with 1-Methyl-3-isobutylxanthine co-treated with the compound co-treated with bisphenol S] results in decreased expression of PMS2P5 mRNA (PMID 28628672)
- [INS protein co-treated with Dexamethasone co-treated with 1-Methyl-3-isobutylxanthine co-treated with the compound co-treated with bisphenol S] results in decreased expression of PNPLA3 mRNA (PMID 28628672)
- [INS protein co-treated with Dexamethasone co-treated with 1-Methyl-3-isobutylxanthine co-treated with the compound co-treated with bisphenol S] results in decreased expression of POLD1 mRNA (PMID 28628672)
- [INS protein co-treated with Dexamethasone co-treated with 1-Methyl-3-isobutylxanthine co-treated with the compound co-treated with bisphenol S] results in decreased expression of POLH mRNA (PMID 28628672)
- [INS protein co-treated with Dexamethasone co-treated with 1-Methyl-3-isobutylxanthine co-treated with the compound co-treated with bisphenol S] results in decreased expression of POLR3H mRNA (PMID 28628672)
- [INS protein co-treated with Dexamethasone co-treated with 1-Methyl-3-isobutylxanthine co-treated with the compound co-treated with bisphenol S] results in decreased expression of POM121L8P mRNA (PMID 28628672)
- [INS protein co-treated with Dexamethasone co-treated with 1-Methyl-3-isobutylxanthine co-treated with the compound co-treated with bisphenol S] results in decreased expression of POM121 mRNA (PMID 28628672)
- [INS protein co-treated with Dexamethasone co-treated with 1-Methyl-3-isobutylxanthine co-treated with the compound co-treated with bisphenol S] results in decreased expression of POP1 mRNA (PMID 28628672)
- [INS protein co-treated with Dexamethasone co-treated with 1-Methyl-3-isobutylxanthine co-treated with the compound co-treated with bisphenol S] results in decreased expression of POU2F1 mRNA (PMID 28628672)
- [INS protein co-treated with Dexamethasone co-treated with 1-Methyl-3-isobutylxanthine co-treated with the compound co-treated with bisphenol S] results in decreased expression of POU5F1 mRNA (PMID 28628672)
- [INS protein co-treated with Dexamethasone co-treated with 1-Methyl-3-isobutylxanthine co-treated with the compound co-treated with bisphenol S] results in decreased expression of PPARGC1A mRNA (PMID 28628672)
- [INS protein co-treated with Dexamethasone co-treated with 1-Methyl-3-isobutylxanthine co-treated with the compound co-treated with bisphenol S] results in decreased expression of PPP1R3F mRNA (PMID 28628672)
- [INS protein co-treated with Dexamethasone co-treated with 1-Methyl-3-isobutylxanthine co-treated with the compound co-treated with bisphenol S] results in decreased expression of PPP3CA mRNA (PMID 28628672)
- [INS protein co-treated with Dexamethasone co-treated with 1-Methyl-3-isobutylxanthine co-treated with the compound co-treated with bisphenol S] results in decreased expression of PPT2 mRNA (PMID 28628672)
- [INS protein co-treated with Dexamethasone co-treated with 1-Methyl-3-isobutylxanthine co-treated with the compound co-treated with bisphenol S] results in decreased expression of PRINS mRNA (PMID 28628672)
- [INS protein co-treated with Dexamethasone co-treated with 1-Methyl-3-isobutylxanthine co-treated with the compound co-treated with bisphenol S] results in decreased expression of PRKAG2 mRNA (PMID 28628672)
- [INS protein co-treated with Dexamethasone co-treated with 1-Methyl-3-isobutylxanthine co-treated with the compound co-treated with bisphenol S] results in decreased expression of PRKY mRNA (PMID 28628672)
- [INS protein co-treated with Dexamethasone co-treated with 1-Methyl-3-isobutylxanthine co-treated with the compound co-treated with bisphenol S] results in decreased expression of PRRX2 mRNA (PMID 28628672)
- [INS protein co-treated with Dexamethasone co-treated with 1-Methyl-3-isobutylxanthine co-treated with the compound co-treated with bisphenol S] results in decreased expression of PSMD2 mRNA (PMID 28628672)
- [INS protein co-treated with Dexamethasone co-treated with 1-Methyl-3-isobutylxanthine co-treated with the compound co-treated with bisphenol S] results in decreased expression of PTGER2 mRNA (PMID 28628672)
- [INS protein co-treated with Dexamethasone co-treated with 1-Methyl-3-isobutylxanthine co-treated with the compound co-treated with bisphenol S] results in decreased expression of PTMA mRNA (PMID 28628672)

Compound: Indomethacin (MeSH D007213)
